MetaCyc pathway: nitrifier denitrification

7 reactions in ModelSEED biochemistry, ordered through shared intermediates.

1. rxn19165 | AMO | O2 + NH3 + Donor-H2 <=> H2O + Hydroxylamine + Acceptor | EC 1.14.99.39
2. rxn00570 | Hydroxylamine:oxygen oxidoreductase | O2 + Hydroxylamine => H2O + Nitrite | EC 1.7.3.4, 1.7.3.6
3. rxn22446 | nitrous-oxide reductase | H2O + N2 + 2 Cytochromes-C-Oxidized <=> 2 H+ + Nitrous oxide + 2 Cytochromes-C-Reduced | EC 1.7.2.4
4. rxn20282 | nitrogen oxide reductase | H2O + Nitrous oxide + 2 Cytochromes-C-Oxidized <=> 2 H+ + 2 NO + 2 Cytochromes-C-Reduced | EC 1.7.2.5
5. rxn20286 | hydroxylamine (acceptor) reductase | H2O + NO + Cytochromes-C-Oxidized <=> H+ + Nitrite + Cytochromes-C-Reduced | EC 1.7.2.1
6. rxn43014 | unnamed reaction | Hydroxylamine + 3 Cytochromes-C-Oxidized <=> 3 H+ + NO + 3 Cytochromes-C-Reduced | EC 1.7.2.6
7. rxn47502 | hydroxylamine:oxygen oxidoreductase | H2O [inside] + Hydroxylamine [inside] + 4 Cytochromes-C-Oxidized [outside] <=> 4 H+ [inside] + Nitrite [inside] + 4 Cytochromes-C-Reduced [outside]

Classes: Ammonia Oxidation; Denitrification; Nitrogen Compound Metabolism; Anaerobic Respiration; ; Inorganic Nutrient Metabolism; Generation of Precursor Metabolite and Energy; Degradation/Utilization/Assimilation

Contains: ammonia oxidation I (aerobic)